# Targets of RAP1 (part 1 of 2)

Organism: Saccharomyces cerevisiae S288C
Source: Saccharomyces Genome Database

Targets (900):
- LSR1, ncRNA: chromatin immunoprecipitation-chip
- RDN25-1, 25S ribosomal RNA: microarray RNA expression level
- SNR17A (snR17a), ncRNA: chromatin immunoprecipitation-chip
- SNR44 (snR44), ncRNA: microarray RNA expression level
- SNR45 (snR45), ncRNA: chromatin immunoprecipitation-chip
- SNR47 (snR47), ncRNA: chromatin immunoprecipitation-chip
- SNR59 (snR59), ncRNA: microarray RNA expression level
- SNR66 (snR66), ncRNA: chromatin immunoprecipitation-chip
- YNCD0004W (tA(AGC)D), tRNA-Ala: chromatin immunoprecipitation-chip
- YNCG0034W (tA(AGC)G), tRNA-Ala: chromatin immunoprecipitation-chip
- TRR4 (tR(CCG)L), tRNA-Arg: chromatin immunoprecipitation-chip
- EFB1 (YAL003W), translation elongation factor 1 subunit beta: microarray RNA expression level
- YAL004W: chromatin immunoprecipitation-chip; microarray RNA expression level
- ERP2 (YAL007C), Erp2p: microarray RNA expression level
- CYS3 (YAL012W), cystathionine gamma-lyase CYS3: microarray RNA expression level
- PMT2 (YAL023C), dolichyl-phosphate-mannose-protein mannosyltransferase PMT2: microarray RNA expression level
- POP5 (YAL033W), RNA-binding protein POP5: chromatin immunoprecipitation-chip
- FUN19 (YAL034C), Fun19p: chromatin immunoprecipitation-chip
- CDC19 (YAL038W), pyruvate kinase CDC19: microarray RNA expression level
- CYC3 (YAL039C), holocytochrome c synthase CYC3: chromatin immunoprecipitation-chip
- CLN3 (YAL040C), cyclin CLN3: chromatin immunoprecipitation-chip
- FLC2 (YAL053W), flavin adenine dinucleotide transporter FLC2: chromatin immunoprecipitation-chip
- ACS1 (YAL054C), acetate--CoA ligase 1: chromatin immunoprecipitation-chip
- BDH1 (YAL060W), (R,R)-butanediol dehydrogenase: microarray RNA expression level
- PAU8 (YAL068C), seripauperin PAU8: chromatin immunoprecipitation-chip; microarray RNA expression level
- YAL069W: chromatin immunoprecipitation-chip
- YAR009C, truncated gag-pol fusion protein: microarray RNA expression level
- YAR010C, gag protein: microarray RNA expression level
- ADE1 (YAR015W), phosphoribosylaminoimidazolesuccinocarboxamide synthase: microarray RNA expression level
- PAU7 (YAR020C), seripauperin PAU7: microarray RNA expression level
- PHO11 (YAR071W), acid phosphatase PHO11: microarray RNA expression level
- YAR075W: microarray RNA expression level
- HTB2 (YBL002W), histone H2B: microarray RNA expression level
- HTA2 (YBL003C), histone H2A: microarray RNA expression level
- YBL005W-A, gag protein: microarray RNA expression level
- YBL005W-B, gag-pol fusion protein: microarray RNA expression level
- FMT1 (YBL013W), methionyl-tRNA formyltransferase: chromatin immunoprecipitation-chip
- PIM1 (YBL022C), ATP-dependent Lon protease PIM1: chromatin immunoprecipitation-chip
- RPL19B (YBL027W), 60S ribosomal protein eL19 RPL19B: microarray RNA expression level
- YBL028C, ribosome biogenesis protein: chromatin immunoprecipitation-chip
- PET9 (YBL030C), ADP/ATP carrier protein PET9: chromatin immunoprecipitation-chip
- HEK2 (YBL032W), Hek2p: microarray RNA expression level
- ECM13 (YBL043W), Ecm13p: microarray RNA expression level
- YBL044W, uncharacterized protein: chromatin immunoprecipitation-chip
- SEC17 (YBL050W), alpha-soluble NSF attachment protein SEC17: chromatin immunoprecipitation-chip
- SKT5 (YBL061C), Skt5p: chromatin immunoprecipitation-chip
- RPS8A (YBL072C), 40S ribosomal protein eS8 RPS8A: chromatin immunoprecipitation-chip; microarray RNA expression level
- YBL077W: microarray RNA expression level
- ALG3 (YBL082C), dolichyl-P-Man:Man(5)GlcNAc(2)-PP-dolichol alpha-1,3-mannosyltransferase: microarray RNA expression level
- YBL083C: microarray RNA expression level
- RPL23A (YBL087C), 60S ribosomal protein uL14 RPL23A: chromatin immunoprecipitation-chip; microarray RNA expression level
- RPL32 (YBL092W), 60S ribosomal protein eL32 RPL32: microarray RNA expression level
- ROX3 (YBL093C), Rox3p: chromatin immunoprecipitation-chip
- BNA4 (YBL098W), kynurenine 3-monooxygenase: microarray RNA expression level
- YBR012W-A, gag protein: microarray RNA expression level
- OLA1 (YBR025C), Obg-like ATPase: microarray RNA expression level
- RPL4A (YBR031W), 60S ribosomal protein uL4 RPL4A: microarray RNA expression level
- EDS1 (YBR033W), Eds1p: microarray RNA expression level
- FMP23 (YBR047W), Fmp23p: chromatin immunoprecipitation-chip
- RPS11B (YBR048W), 40S ribosomal protein uS17 RPS11B: microarray RNA expression level
- RFS1 (YBR052C), flavodoxin-like fold family protein: microarray RNA expression level
- ORC2 (YBR060C), origin recognition complex subunit 2: chromatin immunoprecipitation-chip
- ECM2 (YBR065C), Pre-mRNA-splicing factor ECM2: microarray RNA expression level
- TIP1 (YBR067C), putative lipase: chromatin immunoprecipitation-chip
- HSP26 (YBR072W), chaperone protein HSP26: microarray RNA expression level
- ECM8 (YBR076W), Ecm8p: chromatin immunoprecipitation-chip
- ECM33 (YBR078W), Ecm33p: microarray RNA expression level
- UBC4 (YBR082C), E2 ubiquitin-conjugating protein UBC4: chromatin immunoprecipitation-chip
- RPL19A (YBR084C-A), 60S ribosomal protein eL19 RPL19A: chromatin immunoprecipitation-chip; microarray RNA expression level
- PHO3 (YBR092C), acid phosphatase PHO3: microarray RNA expression level
- PHO5 (YBR093C), acid phosphatase PHO5: microarray RNA expression level
- VID24 (YBR105C), glucose-induced degradation complex subunit VID24: chromatin immunoprecipitation-chip; microarray RNA expression level
- SND3 (YBR106W), Snd3p: microarray RNA expression level
- YBR113W: chromatin immunoprecipitation-chip
- TKL2 (YBR117C), transketolase TKL2: chromatin immunoprecipitation-chip
- TEF2 (YBR118W), translation elongation factor EF-1 alpha: microarray RNA expression level
- GRS1 (YBR121C), glycine--tRNA ligase: microarray RNA expression level
- ADH5 (YBR145W), alcohol dehydrogenase ADH5: microarray RNA expression level
- ICS2 (YBR157C), Ics2p: chromatin immunoprecipitation-chip
- TOS1 (YBR162C), Tos1p: microarray RNA expression level
- RPS6B (YBR181C), 40S ribosomal protein eS6 RPS6B: chromatin immunoprecipitation-chip
- SMP1 (YBR182C), Smp1p: chromatin immunoprecipitation-chip
- GDT1 (YBR187W), putative ribosome biosynthesis protein GDT1: microarray RNA expression level
- NTC20 (YBR188C), Ntc20p: chromatin immunoprecipitation-chip
- RPS9B (YBR189W), 40S ribosomal protein uS4 RPS9B: chromatin immunoprecipitation-chip; microarray RNA expression level
- RPL21A (YBR191W), 60S ribosomal protein eL21 RPL21A: microarray RNA expression level
- PGI1 (YBR196C), glucose-6-phosphate isomerase: chromatin immunoprecipitation-chip; microarray RNA expression level
- DER1 (YBR201W), derlin: chromatin immunoprecipitation-chip
- MCM7 (YBR202W), DNA replication licensing factor MCM7: chromatin immunoprecipitation-chip
- ALG7 (YBR243C), UDP-N-acetylglucosamine--dolichyl-phosphate N-acetylglucosaminephosphotransferase: microarray RNA expression level
- ARO4 (YBR249C), 3-deoxy-7-phosphoheptulonate synthase ARO4: microarray RNA expression level
- TSC10 (YBR265W), 3-dehydrosphinganine reductase: microarray RNA expression level
- PHO89 (YBR296C), Pho89p: chromatin immunoprecipitation-chip; microarray RNA expression level
- ILV6 (YCL009C), acetolactate synthase regulatory subunit: microarray RNA expression level
- SGF29 (YCL010C), Sgf29p: microarray RNA expression level
- YCL020W, gag protein: microarray RNA expression level
- AGP1 (YCL025C), amino acid transporter AGP1: chromatin immunoprecipitation-chip
- BIK1 (YCL029C), Bik1p: chromatin immunoprecipitation-chip
- HIS4 (YCL030C), trifunctional histidinol dehydrogenase/phosphoribosyl-AMP cyclohydrolase/phosphoribosyl-ATP diphosphatase: microarray RNA expression level
- SRO9 (YCL037C), Sro9p: chromatin immunoprecipitation-chip
- GLK1 (YCL040W), glucokinase: microarray RNA expression level
- YCL042W, uncharacterized protein: chromatin immunoprecipitation-chip
- PDI1 (YCL043C), protein disulfide isomerase PDI1: microarray RNA expression level
- SPB1 (YCL054W), 27S pre-rRNA (guanosine2922-2'-O)-methyltransferase: microarray RNA expression level
- KAR4 (YCL055W), Kar4p: microarray RNA expression level
- YCL065W: chromatin immunoprecipitation-chip
- VBA3 (YCL069W), basic amino acid transporter: chromatin immunoprecipitation-chip
- YCP4 (YCR004C), flavodoxin-like fold family protein: microarray RNA expression level
- CIT2 (YCR005C), citrate (Si)-synthase CIT2: microarray RNA expression level
- RVS161 (YCR009C), amphiphysin-like protein RVS161: chromatin immunoprecipitation-chip
- ADP1 (YCR011C), putative ATP-dependent permease ADP1: chromatin immunoprecipitation-chip
- PGK1 (YCR012W), phosphoglycerate kinase: microarray RNA expression level
- YCR013C: microarray RNA expression level
- SLM5 (YCR024C), asparagine--tRNA ligase SLM5: microarray RNA expression level
- YCR025C, uncharacterized protein: chromatin immunoprecipitation-chip
- RIM1 (YCR028C-A), Rim1p: microarray RNA expression level
- RPS14A (YCR031C), 40S ribosomal protein uS11 RPS14A: chromatin immunoprecipitation-chip; microarray RNA expression level
- ELO2 (YCR034W), fatty acid elongase ELO2: microarray RNA expression level
- PHO87 (YCR037C), SPX domain-containing inorganic phosphate transporter: microarray RNA expression level
- ATG15 (YCR068W), triglyceride lipase ATG15: chromatin immunoprecipitation-chip
- CPR4 (YCR069W), peptidylprolyl isomerase family protein CPR4: microarray RNA expression level
- TUP1 (YCR084C), chromatin-silencing transcriptional regulator TUP1: microarray RNA expression level
- YCR087C-A, uncharacterized protein: microarray RNA expression level
- YCR087W: microarray RNA expression level
- YCR103C: chromatin immunoprecipitation-chip
- PAU3 (YCR104W), seripauperin PAU3: microarray RNA expression level
- NOP1 (YDL014W), rRNA methyltransferase NOP1: microarray RNA expression level
- GPD1 (YDL022W), glycerol-3-phosphate dehydrogenase (NAD(+)) GPD1: chromatin immunoprecipitation-chip; microarray RNA expression level
- YDL023C: microarray RNA expression level
- STP4 (YDL048C), Stp4p: chromatin immunoprecipitation-chip
- SLC1 (YDL052C), 1-acylglycerol-3-phosphate O-acyltransferase SLC1: microarray RNA expression level
- PSA1 (YDL055C), mannose-1-phosphate guanylyltransferase: chromatin immunoprecipitation-chip
- RPS29B (YDL061C), 40S ribosomal protein uS14 RPS29B: chromatin immunoprecipitation-chip; microarray RNA expression level
- RPL31A (YDL075W), 60S ribosomal protein eL31 RPL31A: microarray RNA expression level
- RXT3 (YDL076C), Rxt3p: chromatin immunoprecipitation-chip
- MDH3 (YDL078C), malate dehydrogenase MDH3: microarray RNA expression level
- RPP1A (YDL081C), ribosomal protein P1 RPP1A: microarray RNA expression level
- RPL13A (YDL082W), 60S ribosomal protein eL13 RPL13A: microarray RNA expression level
- RPS16B (YDL083C), 40S ribosomal protein uS9 RPS16B: chromatin immunoprecipitation-chip
- SUB2 (YDL084W), ATP-dependent RNA helicase SUB2: microarray RNA expression level
- NSE4 (YDL105W), Smc5-Smc6 complex subunit NSE4: microarray RNA expression level
- VCX1 (YDL128W), Vcx1p: chromatin immunoprecipitation-chip
- RPP1B (YDL130W), ribosomal protein P1 RPP1B: microarray RNA expression level
- STF1 (YDL130W-A), ATPase-binding protein: chromatin immunoprecipitation-chip
- RPL41B (YDL133C-A), 60S ribosomal protein eL41 RPL41B: chromatin immunoprecipitation-chip; microarray RNA expression level
- ARF2 (YDL137W), Arf family GTPase ARF2: chromatin immunoprecipitation-chip
- RGT2 (YDL138W), glucose sensor: chromatin immunoprecipitation-chip
- UGX2 (YDL169C), Ugx2p: chromatin immunoprecipitation-chip
- DLD1 (YDL174C), D-lactate dehydrogenase: chromatin immunoprecipitation-chip
- RPL41A (YDL184C), 60S ribosomal protein eL41 RPL41A: chromatin immunoprecipitation-chip
- PPH22 (YDL188C), phosphoprotein phosphatase 2A catalytic subunit PPH22: chromatin immunoprecipitation-chip
- ARF1 (YDL192W), Arf family GTPase ARF1: chromatin immunoprecipitation-chip
- CDC13 (YDL220C), telomere-binding protein CDC13: chromatin immunoprecipitation-chip
- RPL4B (YDR012W), 60S ribosomal protein uL4 RPL4B: microarray RNA expression level
- FYV1 (YDR024W), Dubious open reading frame; unlikely to encode a functional protein, based on available experimental and comparative sequence data; not conserved in closely related Saccharomyces species; mutation decreases survival upon exposure to K1 killer toxin: chromatin immunoprecipitation-chip
- YDR034C-C, gag protein: microarray RNA expression level
- EHD3 (YDR036C), mitochondrial 37S ribosomal protein mS47 EHD3: chromatin immunoprecipitation-chip
- ENA1 (YDR040C), Na(+)/Li(+)-exporting P-type ATPase ENA1: chromatin immunoprecipitation-chip
- NRG1 (YDR043C), transcriptional regulator NRG1: chromatin immunoprecipitation-chip
- TPI1 (YDR050C), triose-phosphate isomerase TPI1: chromatin immunoprecipitation-chip; microarray RNA expression level
- AIM7 (YDR063W), Aim7p: chromatin immunoprecipitation-chip
- RPS13 (YDR064W), 40S ribosomal protein uS15 RPS13: chromatin immunoprecipitation-chip; microarray RNA expression level
- RAD55 (YDR076W), putative DNA-dependent ATPase RAD55: chromatin immunoprecipitation-chip
- RLI1 (YDR091C), Fe-S cluster-binding ribosome biosynthesis protein: microarray RNA expression level
- YDR095C: chromatin immunoprecipitation-chip
- YDR098C-A, gag protein: microarray RNA expression level
- YDR098C-B, gag-pol fusion protein: microarray RNA expression level
- BMH2 (YDR099W), 14-3-3 family protein BMH2: chromatin immunoprecipitation-chip
- CCW22 (YDR134C), pseudo: chromatin immunoprecipitation-chip
- YDR154C: microarray RNA expression level
- CPR1 (YDR155C), peptidylprolyl isomerase CPR1: chromatin immunoprecipitation-chip; microarray RNA expression level
- HOM2 (YDR158W), aspartate-semialdehyde dehydrogenase: microarray RNA expression level
- YDR170W-A, gag protein: microarray RNA expression level
- SND1 (YDR186C), Snd1p: chromatin immunoprecipitation-chip
- CCT6 (YDR188W), chaperonin-containing T-complex subunit CCT6: chromatin immunoprecipitation-chip
- YDR193W: chromatin immunoprecipitation-chip
- YDR209C, uncharacterized protein: microarray RNA expression level
- CPP2 (YDR210W), cysteine-rich palmitoylated domain-containing protein CPP2: microarray RNA expression level
- YDR210W-A, gag protein: microarray RNA expression level
- TCP1 (YDR212W), chaperonin-containing T-complex alpha subunit TCP1: microarray RNA expression level
- ADK1 (YDR226W), adenylate kinase ADK1: microarray RNA expression level
- TRS23 (YDR246W), TRAPP subunit TRS23: chromatin immunoprecipitation-chip
- HSP78 (YDR258C), chaperone ATPase HSP78: chromatin immunoprecipitation-chip
- YAP6 (YDR259C), Yap6p: chromatin immunoprecipitation-chip
- YDR261C-C, gag protein: microarray RNA expression level
- YDR261W-A, gag protein: microarray RNA expression level
- YDR274C, uncharacterized protein: chromatin immunoprecipitation-chip
- PMP3 (YDR276C), Pmp3p: chromatin immunoprecipitation-chip; microarray RNA expression level
- MTH1 (YDR277C), Mth1p: chromatin immunoprecipitation-chip
- SUR2 (YDR297W), sphingosine hydroxylase: microarray RNA expression level
- BFR2 (YDR299W), rRNA-processing protein BFR2: microarray RNA expression level
- PRO1 (YDR300C), glutamate 5-kinase: chromatin immunoprecipitation-chip; microarray RNA expression level
- GIC2 (YDR309C), Gic2p: microarray RNA expression level
- TFB1 (YDR311W), TFIIH/NER complex subunit TFB1: chromatin immunoprecipitation-chip
- RAD34 (YDR314C), Rad34p: microarray RNA expression level
- YDR316W-A, gag protein: microarray RNA expression level
- YDR316W-B, gag-pol fusion protein: microarray RNA expression level
- ASP1 (YDR321W), asparaginase ASP1: microarray RNA expression level
- UTP4 (YDR324C), small subunit rRNA maturation protein UTP4: chromatin immunoprecipitation-chip
- YSP2 (YDR326C), Ysp2p: microarray RNA expression level
- HXT6 (YDR343C), hexose transporter HXT6: chromatin immunoprecipitation-chip
- TRR1 (YDR353W), thioredoxin-disulfide reductase TRR1: microarray RNA expression level
- TRP4 (YDR354W), anthranilate phosphoribosyltransferase: microarray RNA expression level
- YDR365W-A, gag protein: microarray RNA expression level
- YRA1 (YDR381W), RNA-binding protein YRA1: microarray RNA expression level
- RPP2B (YDR382W), ribosomal protein P2 RPP2B: microarray RNA expression level
- CIN10 (YDR387C), Cin10p: chromatin immunoprecipitation-chip
- RVS167 (YDR388W), amphiphysin: microarray RNA expression level
- SPT3 (YDR392W), transcriptional regulator SPT3: chromatin immunoprecipitation-chip
- YDR396W: microarray RNA expression level
- HPT1 (YDR399W), hypoxanthine phosphoribosyltransferase: microarray RNA expression level
- MRP20 (YDR405W), mitochondrial 54S ribosomal protein uL23m MRP20: chromatin immunoprecipitation-chip
- PDR15 (YDR406W), ATP-binding cassette multidrug transporter PDR15: chromatin immunoprecipitation-chip
- SYF1 (YDR416W), mRNA splicing protein SYF1: chromatin immunoprecipitation-chip
- YDR417C: microarray RNA expression level
- RPL12B (YDR418W), 60S ribosomal protein uL11 RPL12B: chromatin immunoprecipitation-chip; microarray RNA expression level
- RPS17B (YDR447C), 40S ribosomal protein eS17 RPS17B: chromatin immunoprecipitation-chip; microarray RNA expression level
- UTP6 (YDR449C), snoRNA-binding rRNA-processing protein UTP6: chromatin immunoprecipitation-chip
- RPS18A (YDR450W), 40S ribosomal protein uS13 RPS18A: chromatin immunoprecipitation-chip; microarray RNA expression level
- GUK1 (YDR454C), guanylate kinase: microarray RNA expression level
- TFB3 (YDR460W), TFIIH/NER complex subunit TFB3: chromatin immunoprecipitation-chip
- MFA1 (YDR461W), mating pheromone a: microarray RNA expression level
- UGO1 (YDR470C), mitofusin complex protein UGO1: chromatin immunoprecipitation-chip
- RPL27B (YDR471W), 60S ribosomal protein eL27 RPL27B: microarray RNA expression level
- PHO8 (YDR481C), alkaline phosphatase PHO8: microarray RNA expression level
- PAC11 (YDR488C), dynein intermediate chain: chromatin immunoprecipitation-chip
- RPL37B (YDR500C), 60S ribosomal protein eL37 RPL37B: chromatin immunoprecipitation-chip; microarray RNA expression level
- SAM2 (YDR502C), methionine adenosyltransferase SAM2: microarray RNA expression level
- SMT3 (YDR510W), SUMO family protein SMT3: microarray RNA expression level
- AGE1 (YDR524C), GTPase-activating protein AGE1: microarray RNA expression level
- PAU10 (YDR542W), seripauperin PAU10: microarray RNA expression level
- YEL008W, uncharacterized protein: chromatin immunoprecipitation-chip
- GEA2 (YEL022W), Arf family guanine nucleotide exchange factor GEA2: chromatin immunoprecipitation-chip
- YEL023C, uncharacterized protein: chromatin immunoprecipitation-chip
- SNU13 (YEL026W), RNA binding protein SNU13: microarray RNA expression level
- HYP2 (YEL034W), translation elongation factor eIF-5A: microarray RNA expression level
- UTR5 (YEL035C), Utr5p: chromatin immunoprecipitation-chip
- YEL045C: chromatin immunoprecipitation-chip
- GLY1 (YEL046C), threonine aldolase GLY1: microarray RNA expression level
- RPL12A (YEL054C), 60S ribosomal protein uL11 RPL12A: chromatin immunoprecipitation-chip; microarray RNA expression level
- SDD1 (YEL057C), Sdd1p: chromatin immunoprecipitation-chip
- YEL073C, uncharacterized protein: chromatin immunoprecipitation-chip
- YEL077C, Y' element ATP-dependent helicase: microarray RNA expression level
- MIG3 (YER028C), Mig3p: chromatin immunoprecipitation-chip
- YPT31 (YER031C), Rab family GTPase YPT31: chromatin immunoprecipitation-chip
- FIR1 (YER032W), Fir1p: chromatin immunoprecipitation-chip
- ZRG8 (YER033C), Zrg8p: chromatin immunoprecipitation-chip
- ARB1 (YER036C), ATP-binding cassette family ATPase ARB1: microarray RNA expression level
- YEN1 (YER041W), crossover junction endodeoxyribonuclease: microarray RNA expression level
- SAH1 (YER043C), adenosylhomocysteinase: microarray RNA expression level
- ERG28 (YER044C), Erg28p: microarray RNA expression level
- ACA1 (YER045C), Aca1p: chromatin immunoprecipitation-chip
- HIS1 (YER055C), ATP phosphoribosyltransferase: microarray RNA expression level
- RPL34A (YER056C-A), 60S ribosomal protein eL34 RPL34A: chromatin immunoprecipitation-chip; microarray RNA expression level
- HMF1 (YER057C), putative isoleucine biosynthesis protein HMF1: microarray RNA expression level
- THO1 (YER063W), Tho1p: microarray RNA expression level
- VTC1 (YER072W), Vtc1p: microarray RNA expression level
- ALD5 (YER073W), aldehyde dehydrogenase (NAD(P)(+)) ALD5: chromatin immunoprecipitation-chip; microarray RNA expression level
- AIM9 (YER080W), Aim9p: chromatin immunoprecipitation-chip
- DOT6 (YER088C), Dot6p: chromatin immunoprecipitation-chip
- MET6 (YER091C), 5-methyltetrahydropteroyltriglutamate-homocysteine S-methyltransferase: microarray RNA expression level
- IES5 (YER092W), Ies5p: chromatin immunoprecipitation-chip
- AST2 (YER101C), Ast2p: chromatin immunoprecipitation-chip
- RPS8B (YER102W), 40S ribosomal protein eS8 RPS8B: microarray RNA expression level
- SLX8 (YER116C), SUMO-targeted ubiquitin ligase complex subunit SLX8: chromatin immunoprecipitation-chip
- RPL23B (YER117W), 60S ribosomal protein uL14 RPL23B: chromatin immunoprecipitation-chip; microarray RNA expression level
- COM2 (YER130C), Com2p: chromatin immunoprecipitation-chip
- RPS26B (YER131W), 40S ribosomal protein eS26 RPS26B: microarray RNA expression level
- YER137C-A, gag protein: microarray RNA expression level
- FTR1 (YER145C), high-affinity iron permease FTR1: chromatin immunoprecipitation-chip
- MYG1 (YER156C), Myg1p: microarray RNA expression level
- YER158C, uncharacterized protein: chromatin immunoprecipitation-chip
- YER159C-A, gag protein: microarray RNA expression level
- CCA1 (YER168C), tRNA adenylyltransferase: chromatin immunoprecipitation-chip
- YFL002W-B, gag protein: microarray RNA expression level
- VTC2 (YFL004W), vacuolar transporter chaperone: microarray RNA expression level
- IES1 (YFL013C), Ies1p: microarray RNA expression level
- HSP12 (YFL014W), lipid-binding protein HSP12: microarray RNA expression level
- YFL015C, uncharacterized protein: chromatin immunoprecipitation-chip
- LPD1 (YFL018C), dihydrolipoyl dehydrogenase: microarray RNA expression level
- PAU5 (YFL020C), seripauperin PAU5: microarray RNA expression level
- FRS2 (YFL022C), phenylalanine--tRNA ligase subunit alpha: chromatin immunoprecipitation-chip; microarray RNA expression level
- EPL1 (YFL024C), Epl1p: chromatin immunoprecipitation-chip
- HAC1 (YFL031W), transcription factor HAC1: microarray RNA expression level
- RPL22B (YFL034C-A), 60S ribosomal protein eL22 RPL22B: chromatin immunoprecipitation-chip; microarray RNA expression level
- TUB2 (YFL037W), beta-tubulin: microarray RNA expression level
- SEC53 (YFL045C), phosphomannomutase SEC53: microarray RNA expression level
- UBP6 (YFR010W), ubiquitin-specific protease UBP6: microarray RNA expression level
- YFR018C, uncharacterized protein: chromatin immunoprecipitation-chip
- RPL2A (YFR031C-A), 60S ribosomal protein uL2 RPL2A: chromatin immunoprecipitation-chip; microarray RNA expression level
- RPL29 (YFR032C-A), 60S ribosomal protein eL29 RPL29: chromatin immunoprecipitation-chip; microarray RNA expression level
- PHO4 (YFR034C), phosphate-sensing transcription factor PHO4: chromatin immunoprecipitation-chip
- DUG1 (YFR044C), metallodipeptidase: microarray RNA expression level
- BNA6 (YFR047C), nicotinate-nucleotide diphosphorylase (carboxylating): microarray RNA expression level
- HXK1 (YFR053C), hexokinase 1: chromatin immunoprecipitation-chip
- ERG26 (YGL001C), sterol-4-alpha-carboxylate 3-dehydrogenase (decarboxylating): microarray RNA expression level
- BRP1 (YGL007W), Brp1p: chromatin immunoprecipitation-chip
- LEU1 (YGL009C), 3-isopropylmalate dehydratase LEU1: microarray RNA expression level
- KAP122 (YGL016W), Kap122p: microarray RNA expression level
- SCW11 (YGL028C), putative glucan endo-1,3-beta-D-glucosidase: microarray RNA expression level
- RPL30 (YGL030W), 60S ribosomal protein eL30 RPL30: microarray RNA expression level
- RPL24A (YGL031C), 60S ribosomal protein eL24 RPL24A: chromatin immunoprecipitation-chip; microarray RNA expression level
- AGA2 (YGL032C), Aga2p: microarray RNA expression level
- HOP2 (YGL033W), Hop2p: microarray RNA expression level
- PNC1 (YGL037C), nicotinamidase: chromatin immunoprecipitation-chip
- PYC1 (YGL062W), pyruvate carboxylase 1: microarray RNA expression level
- YGL072C: chromatin immunoprecipitation-chip
- MPS2 (YGL075C), Mps2p: chromatin immunoprecipitation-chip
- RPL7A (YGL076C), 60S ribosomal protein uL30 RPL7A: chromatin immunoprecipitation-chip; microarray RNA expression level
- GUP1 (YGL084C), O-acyltransferase: chromatin immunoprecipitation-chip
- SRM1 (YGL097W), Ran guanyl-nucleotide exchange factor: chromatin immunoprecipitation-chip
- RPL28 (YGL103W), 60S ribosomal protein uL15 RPL28: microarray RNA expression level
- VPS73 (YGL104C), putative sugar transporter: chromatin immunoprecipitation-chip
- CDC20 (YGL116W), ubiquitin-protein transferase activating protein CDC20: chromatin immunoprecipitation-chip
- RPS2 (YGL123W), 40S ribosomal protein uS5 RPS2: chromatin immunoprecipitation-chip; microarray RNA expression level
- MON1 (YGL124C), guanine nucleotide exchange factor MON1: chromatin immunoprecipitation-chip
- SCS3 (YGL126W), fatty acyl-CoA diphosphatase: chromatin immunoprecipitation-chip
- RPL1B (YGL135W), 60S ribosomal protein uL1 RPL1B: microarray RNA expression level
- MRM2 (YGL136C), 21S rRNA (uridine2791-2'-O) methyltransferase: chromatin immunoprecipitation-chip
- RRT6 (YGL146C), Rrt6p: chromatin immunoprecipitation-chip
- RPL9A (YGL147C), 60S ribosomal protein uL6 RPL9A: chromatin immunoprecipitation-chip; microarray RNA expression level
- PMR1 (YGL167C), Ca(2+)/Mn(2+)-transporting P-type ATPase PMR1: chromatin immunoprecipitation-chip
- YGL188C-A, uncharacterized protein: chromatin immunoprecipitation-chip
- RPS26A (YGL189C), 40S ribosomal protein eS26 RPS26A: chromatin immunoprecipitation-chip; microarray RNA expression level
- VRG4 (YGL225W), GDP-mannose transporter: microarray RNA expression level
- HXK2 (YGL253W), hexokinase 2: microarray RNA expression level
- YPS5 (YGL259W), Yps5p: chromatin immunoprecipitation-chip
- RPS25A (YGR027C), 40S ribosomal protein eS25 RPS25A: chromatin immunoprecipitation-chip; microarray RNA expression level
- YGR027W-A, gag protein: microarray RNA expression level
- IMO32 (YGR031W), Imo32p: chromatin immunoprecipitation-chip
- TIM21 (YGR033C), Tim21p: chromatin immunoprecipitation-chip
- RPL26B (YGR034W), 60S ribosomal protein uL24 RPL26B: microarray RNA expression level
- YGR035C, uncharacterized protein: chromatin immunoprecipitation-chip
- ACB1 (YGR037C), long-chain fatty acid transporter ACB1: microarray RNA expression level
- YGR038C-A, gag protein: microarray RNA expression level
- YGR050C, uncharacterized protein: chromatin immunoprecipitation-chip
- ADE6 (YGR061C), phosphoribosylformylglycinamidine synthase: microarray RNA expression level
- RPL11B (YGR085C), 60S ribosomal protein uL5 RPL11B: chromatin immunoprecipitation-chip; microarray RNA expression level
- PIL1 (YGR086C), lipid-binding protein PIL1: microarray RNA expression level
- PDC6 (YGR087C), indolepyruvate decarboxylase 6: microarray RNA expression level
- UTP22 (YGR090W), rRNA-processing protein UTP22: microarray RNA expression level
- PRP31 (YGR091W), U4/U6-U5 snRNP complex subunit PRP31: chromatin immunoprecipitation-chip
- YGR117C, uncharacterized protein: chromatin immunoprecipitation-chip
- RPS23A (YGR118W), 40S ribosomal protein uS12 RPS23A: microarray RNA expression level
- ASN2 (YGR124W), asparagine synthase (glutamine-hydrolyzing) 2: microarray RNA expression level
- YGR139W: chromatin immunoprecipitation-chip
- RPL24B (YGR148C), 60S ribosomal protein eL24 RPL24B: chromatin immunoprecipitation-chip; microarray RNA expression level
- GPC1 (YGR149W), glycerophosphocholine acyltransferase: chromatin immunoprecipitation-chip
- YGR151C: microarray RNA expression level
- CHO2 (YGR157W), phosphatidylethanolamine N-methyltransferase: microarray RNA expression level
- YGR160W: chromatin immunoprecipitation-chip
- YGR161C-C, gag protein: microarray RNA expression level
- YGR161C-D, gag-pol fusion protein: microarray RNA expression level
- YGR161W-A, gag protein: microarray RNA expression level
- PUS6 (YGR169C), pseudouridine synthase PUS6: microarray RNA expression level
- YGR176W: microarray RNA expression level
- ATF2 (YGR177C), alcohol O-acetyltransferase: chromatin immunoprecipitation-chip
- RNR4 (YGR180C), ribonucleotide-diphosphate reductase subunit RNR4: chromatin immunoprecipitation-chip
- TDH3 (YGR192C), glyceraldehyde-3-phosphate dehydrogenase (phosphorylating) TDH3: chromatin immunoprecipitation-chip; microarray RNA expression level
- FYV8 (YGR196C), Fyv8p: microarray RNA expression level
- YCH1 (YGR203W), phosphatase YCH1: chromatin immunoprecipitation-chip
- TRX2 (YGR209C), thioredoxin TRX2: microarray RNA expression level
- RTA1 (YGR213C), Rta1p: chromatin immunoprecipitation-chip
- RPS0A (YGR214W), 40S ribosomal protein uS2 RPS0A: microarray RNA expression level
- PHO81 (YGR233C), Pho81p: chromatin immunoprecipitation-chip
- YHB1 (YGR234W), flavohemoglobin: microarray RNA expression level
- PFK1 (YGR240C), 6-phosphofructokinase subunit alpha: microarray RNA expression level
- PUP2 (YGR253C), proteasome core particle subunit alpha 5: chromatin immunoprecipitation-chip
- ENO1 (YGR254W), phosphopyruvate hydratase ENO1: microarray RNA expression level
- RAD2 (YGR258C), ssDNA endodeoxyribonuclease RAD2: chromatin immunoprecipitation-chip
- YGR259C: microarray RNA expression level
- TNA1 (YGR260W), Tna1p: microarray RNA expression level
- PXR1 (YGR280C), telomerase inhibitor: microarray RNA expression level
- UPA1 (YGR283C), putative methyltransferase: chromatin immunoprecipitation-chip
- RPL14B (YHL001W), 60S ribosomal protein eL14 RPL14B: microarray RNA expression level
- HSE1 (YHL002W), ESCRT-0 subunit protein HSE1: chromatin immunoprecipitation-chip
- LAG1 (YHL003C), sphingosine N-acyltransferase LAG1: microarray RNA expression level
- YHL009W-A, gag protein: microarray RNA expression level
- RPS20 (YHL015W), 40S ribosomal protein uS10 RPS20: microarray RNA expression level
- DUR3 (YHL016C), Dur3p: chromatin immunoprecipitation-chip
- OCA5 (YHL029C), Oca5p: chromatin immunoprecipitation-chip
- GUT1 (YHL032C), glycerol kinase: microarray RNA expression level
- RPL8A (YHL033C), 60S ribosomal protein eL8 RPL8A: chromatin immunoprecipitation-chip; microarray RNA expression level
- TIM10 (YHR005C-A), protein transporter TIM10: microarray RNA expression level
- ERG11 (YHR007C), sterol 14-demethylase: chromatin immunoprecipitation-chip
- TDA3 (YHR009C), Tda3p: chromatin immunoprecipitation-chip
- RPL27A (YHR010W), 60S ribosomal protein eL27 RPL27A: microarray RNA expression level
- DED81 (YHR019C), asparagine--tRNA ligase DED81: microarray RNA expression level
- YHR020W, proline--tRNA ligase: microarray RNA expression level
- RPS27B (YHR021C), 40S ribosomal protein eS27 RPS27B: chromatin immunoprecipitation-chip
- ERC1 (YHR032W), Erc1p: chromatin immunoprecipitation-chip
- YHR033W, putative glutamate 5-kinase: chromatin immunoprecipitation-chip
- PUT2 (YHR037W), 1-pyrroline-5-carboxylate dehydrogenase: microarray RNA expression level
- TRM5 (YHR070W), tRNA (guanine) methyltransferase: chromatin immunoprecipitation-chip
- GAR1 (YHR089C), H/ACA snoRNP pseudouridylase subunit GAR1: microarray RNA expression level
- YNG2 (YHR090C), histone acetyltransferase YNG2: microarray RNA expression level
- YHR095W: chromatin immunoprecipitation-chip
- HXT5 (YHR096C), hexose transporter HXT5: chromatin immunoprecipitation-chip
- LSM12 (YHR121W), Lsm12p: chromatin immunoprecipitation-chip
- SPL2 (YHR136C), Spl2p: microarray RNA expression level
- ARO9 (YHR137W), aromatic-amino-acid:2-oxoglutarate transaminase: microarray RNA expression level
- RPL42B (YHR141C), 60S ribosomal protein eL42 RPL42B: chromatin immunoprecipitation-chip; microarray RNA expression level
- LIN1 (YHR156C), U5 snRNP complex subunit LIN1: microarray RNA expression level
- SOL3 (YHR163W), 6-phosphogluconolactonase SOL3: microarray RNA expression level
- ENO2 (YHR174W), phosphopyruvate hydratase ENO2: microarray RNA expression level
- STB5 (YHR178W), Stb5p: chromatin immunoprecipitation-chip
- GND1 (YHR183W), phosphogluconate dehydrogenase (decarboxylating) GND1: microarray RNA expression level
- RPS4B (YHR203C), 40S ribosomal protein eS4 RPS4B: chromatin immunoprecipitation-chip; microarray RNA expression level
- MNL1 (YHR204W), alpha-1,2-mannosidase MNL1: chromatin immunoprecipitation-chip
- BAT1 (YHR208W), branched-chain-amino-acid transaminase BAT1: microarray RNA expression level
- YHR214C-B, gag-pol fusion protein: chromatin immunoprecipitation-chip
- YHR214C-C, gag protein: microarray RNA expression level
- PHO12 (YHR215W), acid phosphatase PHO12: microarray RNA expression level
- IMD2 (YHR216W), IMP dehydrogenase IMD2: microarray RNA expression level
- YHR218W, uncharacterized protein: microarray RNA expression level
- PDR11 (YIL013C), ATP-binding cassette multidrug transporter PDR11: chromatin immunoprecipitation-chip
- RPL2B (YIL018W), 60S ribosomal protein uL2 RPL2B: chromatin immunoprecipitation-chip; microarray RNA expression level
- FAF1 (YIL019W), Faf1p: chromatin immunoprecipitation-chip
- SYG1 (YIL047C), Syg1p: chromatin immunoprecipitation-chip
- MMF1 (YIL051C), isoleucine biosynthesis protein MMF1: microarray RNA expression level
- RPL34B (YIL052C), 60S ribosomal protein eL34 RPL34B: chromatin immunoprecipitation-chip; microarray RNA expression level
- YIL055C, uncharacterized protein: chromatin immunoprecipitation-chip
- RGI2 (YIL057C), Rgi2p: chromatin immunoprecipitation-chip
- RPS24B (YIL069C), 40S ribosomal protein eS24 RPS24B: chromatin immunoprecipitation-chip; microarray RNA expression level
- SER33 (YIL074C), phosphoglycerate dehydrogenase SER33: microarray RNA expression level
- UTP25 (YIL091C), rRNA-binding ribosome biosynthesis protein UTP25: microarray RNA expression level
- LYS12 (YIL094C), homoisocitrate dehydrogenase: microarray RNA expression level
- YIL100W: chromatin immunoprecipitation-chip
- RPI1 (YIL119C), Rpi1p: chromatin immunoprecipitation-chip
- QDR2 (YIL121W), cation transporter: microarray RNA expression level
- POG1 (YIL122W), Pog1p: chromatin immunoprecipitation-chip
- AYR1 (YIL124W), acylglycerone-phosphate reductase: microarray RNA expression level
- RRT14 (YIL127C), Rrt14p: microarray RNA expression level
- RPL16A (YIL133C), 60S ribosomal protein uL13 RPL16A: chromatin immunoprecipitation-chip; microarray RNA expression level
- FLX1 (YIL134W), flavin adenine dinucleotide transporter FLX1: microarray RNA expression level
- RPL40A (YIL148W), ubiquitin-60S ribosomal protein eL40 RPL40A fusion protein: microarray RNA expression level
- MLP2 (YIL149C), Mlp2p: chromatin immunoprecipitation-chip
- GUT2 (YIL155C), glycerol-3-phosphate dehydrogenase: microarray RNA expression level
- AIM20 (YIL158W), Aim20p: microarray RNA expression level
- PAU14 (YIL176C), seripauperin PAU14: microarray RNA expression level
- RPR2 (YIR015W), ribonuclease P protein subunit RPR2: chromatin immunoprecipitation-chip
- MET28 (YIR017C), Met28p: chromatin immunoprecipitation-chip
- OST1 (YJL002C), dolichyl-diphosphooligosaccharide--protein glycotransferase subunit OST1: microarray RNA expression level
- VTC4 (YJL012C), Vtc4p: microarray RNA expression level
- MAD3 (YJL013C), Mad3p: microarray RNA expression level
- RNR2 (YJL026W), ribonucleotide-diphosphate reductase subunit RNR2: microarray RNA expression level
- YJL027C, uncharacterized protein: chromatin immunoprecipitation-chip
- YJL043W, uncharacterized protein: chromatin immunoprecipitation-chip
- TDH1 (YJL052W), glyceraldehyde-3-phosphate dehydrogenase (phosphorylating) TDH1: microarray RNA expression level
- PRY3 (YJL078C), Pry3p: chromatin immunoprecipitation-chip; microarray RNA expression level
- PRY1 (YJL079C), sterol-binding protein: chromatin immunoprecipitation-chip
- SIP4 (YJL089W), Sip4p: chromatin immunoprecipitation-chip
- DPB11 (YJL090C), protein kinase activating protein DPB11: chromatin immunoprecipitation-chip
- MRPL49 (YJL096W), mitochondrial 54S ribosomal protein bL21m MRPL49: chromatin immunoprecipitation-chip
- GSH1 (YJL101C), glutamate--cysteine ligase: microarray RNA expression level

Regulator gene: YNL216W, DNA-binding transcription factor RAP1
